sucrose degradation V (sucrose α-glucosidase)

Organisms with evidence: Arabidopsis thaliana, Methylotuvimicrobium alcaliphilum 20Z, Homo sapiens, Spinacia oleracea, Lactococcus lactis, Methanocaldococcus jannaschii, Lactobacillus delbrueckii subsp. bulgaricus, Methanothermobacter thermautotrophicus str. Delta H, Thermotoga maritima, Synechocystis sp. PCC 6803, Pyrococcus woesei, Mycoplasmoides pneumoniae M129, Escherichia coli str. K-12 substr. MG1655
Source: MetaCyc

Reaction steps:
1. sucrose + H2O => β-D-fructofuranose + D-glucopyranose (EC 3.2.1.26, 3.2.1.48; 3.2.1.48-RXN)
   enzyme: sucrose invertase, gene not recorded
   enzyme: neutral/alkaline invertase [Arabidopsis thaliana], encoded by CINV2 (At4g09510)
   enzyme: sucrose α-glucosidase, gene not recorded (protein sucrase-isomaltase beta subunit + sucrase-isomaltase alpha subunit)
   enzyme: sucrose β-fructofuranosidase [Methylotuvimicrobium alcaliphilum 20Z], encoded by ams (G4T024)
   enzyme: sucrose invertase [Homo sapiens], encoded by SI
2. β-D-fructofuranose + ATP => H+ + β-D-fructofuranose 1-phosphate + ADP (EC 2.7.1.3; KETOHEXOKINASE-RXN)
   enzyme: ketohexokinase [Homo sapiens], encoded by KHK (P50053)
3. β-D-fructofuranose 1-phosphate <=> glycerone phosphate + D-glyceraldehyde (EC 4.1.2.13; RXN-8631)
   enzyme: fructose-1-phosphate aldolase, gene not recorded (protein cytosolic fructose-bisphosphate aldolase)
   enzyme: fructose-bisphosphate aldolase [Homo sapiens], encoded by ALDOC (P09972)
   enzyme: fructose-1-phosphate aldolase [Spinacia oleracea], encoded by FBA2 (P16096); located in chloroplast
   enzyme: fructose bisphosphate aldolase [Homo sapiens], encoded by ALDOA (P04075)
   enzyme: fructose-1-phosphate aldolase [Spinacia oleracea], encoded by FBA1 (P29356); located in cytosol
   enzyme: fructose-1-phosphate aldolase [Homo sapiens], encoded by ALDOB (P05062); located in cytoplasm
4. D-glyceraldehyde + ATP => H+ + D-glyceraldehyde 3-phosphate + ADP (EC 2.7.1.28; TRIOKINASE-RXN)
   enzyme: glyceraldehyde kinase, gene not recorded
5. glycerone phosphate <=> D-glyceraldehyde 3-phosphate (EC 5.3.1.1; TRIOSEPISOMERIZATION-RXN)
   enzyme: triosephosphate isomerase [Lactococcus lactis], encoded by tpiA (LL1134)
   enzyme: D-glyceraldehyde-3-phosphate aldose-ketose-isomerase [Methanocaldococcus jannaschii], encoded by tpiA (MJ1528)
   enzyme: triosephosphate isomerase [Lactobacillus delbrueckii], encoded by tpiA (O32757)
   enzyme: triose phosphate isomerase, gene not recorded (protein cytosolic triose phosphate isomerase); inhibited by β-D-fructose 1,6-bisphosphate, 2-phosphoglycolate, succinate, ATP, citrate, 2-phospho-D-glycerate (competitive), 2,3-diphospho-D-glycerate (competitive), β-D-glucose 6-phosphate, β-D-fructofuranose 6-phosphate, 3-phospho-D-glycerate (competitive), α-D-glucopyranose 1-phosphate, phosphoenolpyruvate (competitive), chloroacetol-phosphate (irreversible)
   enzyme: triosephosphate isomerase [Methanothermobacter thermautotrophicus], encoded by tpiA (MTH_1041)
   enzyme: triosephosphate isomerase [Thermotoga maritima], encoded by pgk (TM_0689); located in cytosol
   enzyme: triosephosphate isomerase [Synechocystis sp. PCC 6803], encoded by tpiA (Q95554)
   enzyme: triosephosphate isomerase [Homo sapiens], encoded by TPI1 (P60174)
   enzyme: triose phosphate isomerase [Pyrococcus woesei], encoded by tpiA (P62003)
   enzyme: triosephosphate isomerase [Mycoplasma pneumoniae], encoded by tpiA (MPN_629)
   enzyme: triosephosphate isomerase, gene not recorded (protein cytosolic triosephosphate isomerase); inhibited by iodoacetate, arsenate (competitive), 2-phosphoglycolate (competitive), copper sulfate, p-hydroxymercuribenzoate
   enzyme: triose-phosphate isomerase [Arabidopsis thaliana], encoded by CTIMC (At3g55440); inhibited by glutathione disulfide
   enzyme: triosephosphate isomerase, gene not recorded (protein plastidic triosephosphate isomerase); inhibited by p-hydroxymercuribenzoate, copper sulfate, iodoacetate, arsenate (competitive), 2-phospho-D-glycerate (competitive)
   enzyme: triose-phosphate isomerase [Escherichia coli], encoded by tpiA (b3919); inhibited by 2-phosphoglycolate (competitive); located in cytosol
   follows step 3

Genes (13): CINV2, ams, SI, KHK, ALDOC, FBA2, ALDOA, FBA1, ALDOB, tpiA, pgk, TPI1, CTIMC

Identifier: PWY66-373
Synonyms: sucrose degradation V (sucrose α-glucosidase)
Pathway class: Sucrose Degradation
Linked pathways: sucrose -> nutrient ingestion; D-glyceraldehyde 3-phosphate -> glycolysis III (from glucose)
Expected taxonomic range: Mammalia
